YY1 (Homo sapiens): relations recorded in PhosphoSitePlus

YY1 has its phosphorylation controlled by ABL1 [PMID 21983960, 26198631, 29807053]; AURKA [PMID 20068231, 21712546, 22617229, 24719451, 27251275, 28855673]; AURKB [PMID 17287340, 23226345, 23749302, 25159151]; CSNK2A1 [PMID 16565220, 18452278, 19651622, 19690332, 19691289, 20044836 and 20 more]; LYN [PMID 21983960, 26198631, 29807053]; PLK1 [PMID 21253604].